Pathway figure: Beyond Tumors: The Pivotal Role of TRIM Proteins in Chronic Non-Tumor Lung Diseases
Paper: Beyond Tumors: The Pivotal Role of TRIM Proteins in Chronic Non-Tumor Lung Diseases. Xiangfei Huang, et al. J Inflamm Res. 2025;18(NA). PMC11812559, F4
Automatic matches of the figure's words to Homo sapiens gene names (unchecked): FZD4, NMUR1, LPAR3, LGR6, MRGPRX3, MRGPRX4, GPR151, OXER1, GPRC6A, MRGPRX1, VN1R17P, GPR166P, GRM1, GRM2, GRM3, GRM4, GRM5, GRM6, GRM7, GRM8, CASR, GABBR1, GABBR2, GPR156, GPR158, GPR179, GPRC5A, GPRC5B, GPRC5C, GPRC5D, CXCL10, CXCL11, CXCL12, CXCL13, CXCL14, CXCL9, PF4, CXCL1, CXCL2, CXCL3, CXCL5, CXCL6, CXCL8, PPBP, PIK3R1, PIK3R2, ARHGEF7, CBFA2T2, PPP1R13B, PPP1R12C, CUX1, SART3, AKT1, AKT2, AKT3, MTOR

Caption: TRIM32 inhibited PASMC proliferation and migration by inhibiting the PI3K/AKT signaling pathway; TRIM24 promoted PASMC proliferation and migration via AKT/mTOR axis
